Protoheme biosynthesis in Ralstonia nicotianae (strain ATCC BAA-1114 / GMI1000) (Ralstonia solanacearum)

Class: Porphyrin-containing compound metabolism

Sub-pathway: protoheme from protoporphyrin-IX
Step 1 of 1: Ferrochelatase, gene hemH (RSc2643), UniProt Q8XW32, EC 4.98.1.1
  heme b + 2 H(+) = protoporphyrin IX + Fe(2+) [RHEA:22584]
  Location: Cytoplasm
  Function: Catalyzes the ferrous insertion into protoporphyrin IX.
  Evidence for the pathway: by sequence model
